Candidate Homo sapiens genes, from OCR of the figure and alias matching: BDNF, MTOR, ARC

Caption: (a) PI3K pathway regulates trafficking and PSD-95 to a synapse and cAMP regulates formation of synaptic PSD-95-TrkB complex.(b) BDNF-TrkB signaling activates MAPK/Erk, increasese cAMP and activate CREB-regulated gene transcription.(c) BDNF-TrkB signaling regulates protein translation through both MAPK/Erk and PI3K-Akt-mTOR pathways. PI3K-Akt also regulates protein trafficking in ER and Golgi.(d) A diagram showing BDNF-TrkB signaling regulates multiple molecular events through three pathways in parallel.
Paper: Post-synaptic BDNF-TrkB Signaling in Synapse Maturation, Plasticity and Disease. Akira Yoshii, et al. Dev Neurobiol. ;70(5):304-322. PMC2923204, F2
Pathway figure: Post-synaptic BDNF-TrkB Signaling in Synapse Maturation, Plasticity and Disease
